Reaction: D-mannitol + an oxidized c-type cytochrome = D-fructose + Cytochromes-C-Reduced
Not balanced or not checked.
Compounds:
- D-mannitol (MNXM1104590; chebi:16899), C6H14O6, charge 0, SMILES OC[C@@H](O)[C@@H](O)[C@H](O)[C@H](O)CO
- an oxidized c-type cytochrome (MNXM230; metacycM:Cytochromes-C-Oxidized), C34H32FeN4O4S2*2, charge -1, SMILES [*]SC(C)C1=C(C)C2=CC3=C(C(C)S[*])C(C)=C4C=C5C(C)=C(CCC(=O)[O-])C6=[N+]5[Fe-]5(N7C(=CC1=[N+]25)C(C)=C(CCC(=O)[O-])C7=C6)N43
- D-fructose (MNXM1363862; chebi:37721), C6H12O6, charge 0, SMILES OC[C@H]1OC(O)(CO)[C@@H](O)[C@@H]1O
- Cytochromes-C-Reduced (MNXM537; seedM:cpd26785), C34H32FeN4O4S2*2, charge -2, SMILES [*]SC(C)C1=C(C)C2=CC3=C(C(C)S[*])C(C)=C4C=C5C(C)=C(CCC(=O)[O-])C6=[N+]5[Fe-2]5(N2C1=CC1=C(C)C(CCC(=O)[O-])=C([CH+]6)N15)N43

The same reaction in each source database:
- ModelSEED: D-Mannitol + Cytochromes-C-Oxidized = 2 H+ + C10906 + Cytochromes-C-Reduced

Names: D-mannitol:ferricytochrome-c 2-oxidoreductase; MANNITOL-DEHYDROGENASE-CYTOCHROME-RXN.c; mannitol dehydrogenase (cytochrome); polyol dehydrogenase
EC numbers: 1.1.2.2 (mannitol dehydrogenase (cytochrome))
Source identifiers: ModelSEED rxn20175
MetaNetX MNXR175559
